(S)-beta-macrocarpene,[reduced NADPH---hemoprotein reductase]:oxygen oxidoreductase (zealexin A1-forming)
KEGG reaction R12226

Equation:
(S)-beta-Macrocarpene + 3 Oxygen + 3 [Reduced NADPH---hemoprotein reductase] <=> Zealexin A1 + 4 H2O + 3 [Oxidized NADPH---hemoprotein reductase]

Compounds:
- H2O (C00001, H2O)
- Oxygen (C00007, O2)
- [Reduced NADPH---hemoprotein reductase] (C03024)
- [Oxidized NADPH---hemoprotein reductase] (C03161)
- (S)-beta-Macrocarpene (C19752, C15H24)
- Zealexin A1 (C22011, C15H22O2)

Substrate-product pairs:
- (S)-beta-Macrocarpene / Zealexin A1 (RC03534)

Enzymes:
- zealexin A1 synthase (EC 1.14.14.160)

Comment:
- three-step reaction (see R12227+R12228+R12229)
